Organism: Erwinia tasmaniensis (strain DSM 17950 / CFBP 7177 / CIP 109463 / NCPPB 4357 / Et1/99)

Sub-pathway: L-valine from pyruvate
Step 2 of 4: Ketol-acid reductoisomerase (NADP(+)), gene ilvC (ETA_01900), UniProt B2VG69, EC 1.1.1.86
  (2R)-2,3-dihydroxy-3-methylbutanoate + NADP(+) = (2S)-2-acetolactate + NADPH + H(+) [RHEA:22068]
  (2R,3R)-2,3-dihydroxy-3-methylpentanoate + NADP(+) = (S)-2-ethyl-2-hydroxy-3-oxobutanoate + NADPH + H(+) [RHEA:13493]
  Cofactors: Mg(2+)
  Evidence for the pathway: by sequence model
Step 3 of 4: Dihydroxy-acid dehydratase, gene ilvD (ETA_01870), UniProt B2VI72, EC 4.2.1.9
  (2R)-2,3-dihydroxy-3-methylbutanoate => 3-methyl-2-oxobutanoate + H2O [RHEA:24809]
  (2R,3R)-2,3-dihydroxy-3-methylpentanoate => (S)-3-methyl-2-oxopentanoate + H2O [RHEA:27694]
  Cofactors: [2Fe-2S] cluster, Mg(2+)
  Evidence for the pathway: by sequence model

Pathway: L-valine biosynthesis (amino-acid biosynthesis) in Erwinia tasmaniensis (strain DSM 17950 / CFBP 7177 / CIP 109463 / NCPPB 4357 / Et1/99).
